EC 1.1.3.11: L-sorbose oxidase

Class: Oxidoreductases (EC 1.-.-.-) > Acting on the CH-OH group of donors (EC 1.1.-.-) > With oxygen as acceptor (EC 1.1.3.-)
Reaction catalysed:
- keto-L-sorbose + O2 = 5-dehydro-D-fructose + H2O2
Rhea reactions: keto-L-sorbose + O2 = 5-dehydro-D-fructose + H2O2 (RHEA:17853)
Comments:
- Also acts on D-glucose, D-galactose and D-xylose, but not on D-fructose.
- 2,6-dichloroindophenol can act as acceptor.
